MNXR153369: 6 deoxy 5 ketofructose 1 phosphate synthase 2 (from fdp)

Reaction: beta-D-fructose 1,6-bisphosphate (MNXM1364229) + 2 H(+) (MNXM1) + methylglyoxal (MNXM310) = glyceraldehyde 3-phosphate (MNXM1372044) + 1-deoxy-D-threo-hexo-2,5-diulose 6-phosphate (MNXM1974)
Mass and charge balanced.
Compounds:
- beta-D-fructose 1,6-bisphosphate (MNXM1364229; chebi:32966), C6H10O12P2, charge -4, SMILES O=P([O-])([O-])OC[C@H]1O[C@](O)(COP(=O)([O-])[O-])[C@@H](O)[C@@H]1O
- H(+) (MNXM1; mnx:PROTON), H, charge 1, SMILES [H+]
- methylglyoxal (MNXM310; chebi:17158), C3H4O2, charge 0, SMILES CC(=O)C=O
- glyceraldehyde 3-phosphate (MNXM1372044; chebi:17138), C3H7O6P, charge 0, SMILES O=CC(O)COP(=O)(O)O
- 1-deoxy-D-threo-hexo-2,5-diulose 6-phosphate (MNXM1974; chebi:58861), C6H9O8P, charge -2, SMILES CC(=O)[C@@H](O)[C@H](O)C(=O)COP(=O)([O-])[O-]
EC numbers: 2.2.1.11 (6-deoxy-5-ketofructose 1-phosphate synthase)

The same reaction in each source database:
- BiGG DKFPS2 (6 deoxy 5 ketofructose 1 phosphate synthase 2 (from fdp)): Glyceraldehyde 3-phosphate + 6-deoxy-5-ketofructose 1-phosphate = D-Fructose 1,6-bisphosphate + Methylglyoxal
